# yxaA to yxaB operon

Organism: Bacillus subtilis 168
Source: SubtiWiki

Genes in order:
1. yxaA (BSU_40040): putative glycerate kinase
2. yxaB (BSU_40030): putative exopolysaccaride synthase

Repressed by: abrB
Sigma factor: sigA, sigB
